Organism: Escherichia coli K-12

Transport
β-D-fructofuranose [Periplasmic Space] + PtsI - his 189 phosphorylated [Cytosol] => β-D-fructofuranose 1-phosphate [Cytosol] + PTS enzyme I [Cytosol]; enzyme in Inner Membrane

Subunits
Multiphosphoryl transfer protein (fruB, UniProt P69811), EC 2.7.1.-. Involved in transporter activity. The phosphoenolpyruvate-dependent sugar phosphotransferase system (sugar PTS), a major carbohydrate active -transport system, catalyzes the phosphorylation of incoming sugar substrates concomitantly with their translocation across the cell membrane. This system is involved in fructose transport.
PTS system fructose-specific EIIBC component (fruA, UniProt P20966), 2 copies, EC 2.7.1.69. Involved in sugar:hydrogen symporter activity. The phosphoenolpyruvate-dependent sugar phosphotransferase system (sugar PTS), a major carbohydrate active -transport system, catalyzes the phosphorylation of incoming sugar substrates concomitantly with their translocation across the cell membrane. This system is involved in fructose transport.

Enzyme or complex: fructose PTS permease